Organism: Rattus norvegicus
Source: iPTMnet
Note: the organism is that of the substrates

Substrates (phosphorylation sites) (1):
- Map2k1 (mitogen activated protein kinase kinase 1): S298 (UniProt); PMID 12876277

Enzyme: PAK
